trehalose degradation III (MetaCyc pathway; reactions matched in BKMS-react)

1. beta-D-Glucose 1-phosphate = beta-D-glucose 6-phosphate
   enzyme: phosphoglucosamine mutase (EC 5.4.2.10) [Escherichia coli K-12 glmM; Bacillus subtilis subsp. subtilis str. 168 glmM]; beta-Phosphoglucomutase (EC 5.4.2.6) [Escherichia coli K-12 ycjU; Bacillus subtilis subsp. subtilis str. 168 yvdM]
   note: natural substrates
   ids: KEGG R02728; MetaCyc BETA-PHOSPHOGLUCOMUTASE-RXN; SABIO-RK 2618; BRENDA BR22
2. phosphate + alpha,alpha-trehalose 6-phosphate = beta-D-glucose 6-phosphate + beta-D-glucopyranose 1-phosphate
   enzyme: trehalose 6-phosphate phosphorylase (EC 2.4.1.216)
   note: natural substrates
   ids: MetaCyc 2.4.1.216-RXN
Gene names in square brackets are Swiss-Prot proteins with that EC number.